Catalytic role of ICL1/ICL2
Covalent Inhibitors Targeting Mycobacterial Enzymes: Current Status, Challenges and Future Perspectives. Mariana Luiza Silva, et al. Pharmaceuticals (Basel). 2026 May;19(5). PMC13209886, F14

Catalytic role of ICL1/ICL2. On the top left, the schematic catalytic pathway: green metabolites denote the upstream TCA intermediate d-isocitrate, while the boxed step highlights the ICL-catalysed cleavage that yields glyoxylate (blue) and succinate (yellow); downstream is shown in blue (fumarate → malate → oxaloacetate → glucose). In the right panel, the catalytic cysteine (Cys) of the enzyme attacks the electrophilic carbon of the epoxide or other warhead of the inhibitor, forming a stable covalent adduct that blocks enzyme activity. Magnesium ions (Mg2+) coordinate substrate carboxylates, stabilising the transition state and facilitating nucleophilic attack
